MNXR119605: reaction in the MetaNetX namespace

Reaction: CO2 + (R)-phenylhexane-2,5-dione = H(+) + pyruvate + trans-benzylideneacetone
Mass and charge balanced.
Compounds:
- CO2 (MNXM13; chebi:16526), CO2, charge 0, SMILES O=C=O
- (R)-phenylhexane-2,5-dione (MNXM148571; metacycM:CPD-17001), C12H14O2, charge 0, SMILES CC(=O)C[C@@H](C(C)=O)C1=CC=CC=C1
- H(+) (MNXM1; mnx:PROTON), H, charge 1, SMILES [H+]
- pyruvate (MNXM23; chebi:15361), C3H3O3, charge -1, SMILES CC(=O)C(=O)[O-]
- trans-benzylideneacetone (MNXM731026; chebi:78399), C10H10O, charge 0, SMILES CC(=O)/C=C/C1=CC=CC=C1
EC numbers: 2.2.1

The same reaction in each source database:
- MetaCyc RXN-15772: pyruvate + (E)-4-phenylbut-3-en-2-one + H+ = (R)-phenylhexane-2,5-dione + CO2
- ModelSEED rxn42848: Pyruvate + H+ + (E)-4-phenylbut-3-en-2-one = CO2 + (R)-phenylhexane-2,5-dione
